7-8-Diaminononanoate (cpd00764) in ModelSEED biochemistry

formula C9H21N2O2, charge 1, mass 189.0; SMILES C[C@H]([NH3+])[C@H]([NH3+])CCCCCC(=O)[O-]; InChIKey KCEGBPIYGIWCDH-JGVFFNPUSA-O

Synonyms: (7R,8S)-7,8-diaminopelargonate; (7R,8S)-diaminononanoate; (7R,8S)-7,8-diammoniononanoate; 7,8-Diaminononanoate; 7,8-diaminononanoate; 7,8-diaminopelargonate; DAPA

KEGG C01037; MetaCyc DIAMINONONANOATE; ChEBI 149469; BiGG dann

Formed in:
- S-Adenosyl-L-methionine + 8-Amino-7-oxononanoate <=> 7-8-Diaminononanoate + S-Adenosyl-4-methylthio-2-oxobutanoate (rxn02312, EC 2.6.1.62)
- H+ [outside] + 7-8-Diaminononanoate [outside] <=> H+ [inside] + 7-8-Diaminononanoate [inside] (rxn09689)
- 7-8-Diaminononanoate [outside] <=> 7-8-Diaminononanoate [inside] (rxn38790)
- L-Lysine + 8-Amino-7-oxononanoate <=> 7-8-Diaminononanoate + Allysine (rxn40439, EC 2.6.1.105)
- 2 H+ + (7R,8S)-8-amino-7-(carboxyamino)nonanoate => CO2 + 7-8-Diaminononanoate (rxn55515)
Consumed in:
- ATP + CO2 + 7-8-Diaminononanoate <=> ADP + Phosphate + 3 H+ + Dethiobiotin (rxn02277, EC 6.3.3.3)